EC 2.1.1.1: nicotinamide N-methyltransferase (BRENDA) (part 3 of 3)

Gao, Y.; van Haren, M.J.; Moret, E.E.; Rood, J.J.M.; Sartini, D.; Salvucci, A.; Emanuelli, M.; Craveur, P.; Babault, N.; Jin, J.; Martin, N.I. Bisubstrate inhibitors of nicotinamide N-methyltransferase (NNMT) with enhanced activity (2019), J. Med. Chem., 62, 6597-6614 .
Organisms: Homo sapiens
Protein: NNMT (P40261)
Inhibitors (-): 5'-([(3S)-3-amino-3-carboxypropyl][[3-(methoxycarbonyl)phenyl]methyl]amino)-5'-deoxyadenosine; 5'-deoxy-5'-[[(3S)-3,4-diamino-4-oxobutyl][(naphthalen-2-yl)methyl]amino]adenosine (inhibitor demonstrates a dose-dependent inhibitory effect on the cell proliferation of the HSC-2 human oral cancer cell line); 5'-deoxy-5'-[[(naphthalen-2-yl)methyl](propan-2-yl)amino]adenosine; 5'-[(4-amino-4-oxobutyl)[(naphthalen-2-yl)methyl]amino]-5'-deoxyadenosine; 5'-[(5-amino-5-oxopentyl)[(naphthalen-2-yl)methyl]amino]-5'-deoxyadenosine; 5'-[[(3S)-3-amino-3-carboxypropyl][(3-carboxyphenyl)methyl]amino]-5'-deoxyadenosine; sinefungin
IC50: 0.0014 mM for 5'-deoxy-5'-[[(3S)-3,4-diamino-4-oxobutyl][(naphthalen-2-yl)methyl]amino]adenosine (pH 8.4, 37°C); 0.0125 mM for sinefungin (pH 8.4, 37°C); 0.0139 mM for 5'-deoxy-5'-[[(naphthalen-2-yl)methyl](propan-2-yl)amino]adenosine (pH 8.4, 37°C); 0.0175 mM for 5'-([(3S)-3-amino-3-carboxypropyl][[3-(methoxycarbonyl)phenyl]methyl]amino)-5'-deoxyadenosine (pH 8.4, 37°C); 0.0234 mM for 5'-[[(3S)-3-amino-3-carboxypropyl][(3-carboxyphenyl)methyl]amino]-5'-deoxyadenosine (pH 8.4, 37°C); 0.0526 mM for 5'-[(5-amino-5-oxopentyl)[(naphthalen-2-yl)methyl]amino]-5'-deoxyadenosine (pH 8.4, 37°C); 0.1115 mM for 5'-[(4-amino-4-oxobutyl)[(naphthalen-2-yl)methyl]amino]-5'-deoxyadenosine (pH 8.4, 37°C)

Policarpo, R.L.; Decultot, L.; May, E.; Kuzmic, P.; Carlson, S.; Huang, D.; Chu, V.; Wright, B.A.; Dhakshinamoorthy, S.; Kannt, A.; Rani, S.; Dittakavi, S.; Panarese, J.D.; Gaudet, R.; Shair, M.D. High-affinity alkynyl bisubstrate inhibitors of nicotinamide N-methyltransferase (NNMT) (2019), J. Med. Chem., 62, 9837-9873 .
Organisms: Homo sapiens
Protein: NNMT (P40261)
Inhibitors (-): 5-[[(2R,3S,4R,5R)-5-(6-amino-9H-purin-9-yl)-3,4-dihydroxyoxolan-2-yl]methyl]-7-(3-carbamoylphenyl)hept-6-ynoic acid (log Ki value 4.65); 9-(9-amino-5,6,7,8,9-pentadeoxy-6-ethynyl-beta-D-ribo-decofuranuronosyl)-9H-purin-6-amine (log Ki value 4.32); 9-[9-amino-6-[(2-carbamoylphenyl)ethynyl]-5,6,7,8,9-pentadeoxy-beta-D-ribo-decofuranuronosyl]-9H-purin-6-amine (log Ki value 4.71); 9-[9-amino-6-[(3-carbamoylphenyl)ethynyl]-5,6,7,8,9-pentadeoxy-beta-D-ribo-decofuranuronosyl]-9H-purin-6-amine (high-affinity, subnanomolar NNMT inhibitor)
Ki: 0.0000005 mM for 9-[9-amino-6-[(3-carbamoylphenyl)ethynyl]-5,6,7,8,9-pentadeoxy-beta-D-ribo-decofuranuronosyl]-9H-purin-6-amine (pH not specified in the publication, temperature not specified in the publication)
Crystal structure: in complex with inhibitor (2S,5S)-2-amino-5-(((2R,3S,4R,5R)-5-(6-amino-9H-purin-9-yl)-3,4-dihydroxytetrahydrofuran-2-yl)methyl)-7-(3-carbamoylphenyl)hept-6-ynoic acid. The alkynyl linker is able to span the methyl transfer tunnel of NNMT with ideal shape complementarity

You, Z.; Liu, Y.; Liu, X. Nicotinamide N-methyltransferase enhances the progression of prostate cancer by stabilizing sirtuin 1 (2018), Oncol. Lett., 15, 9195-9201 .
Organisms: Homo sapiens
Protein: NNMT (P40261)
Function: physiological function (the expression level of NNMT is elevated in the peripheral blood and tissues of patients with prostate cancer. The overexpression of NNMT enhances PC-3 cell viability, invasion and migration capacity. The overexpression of NNMT significantly increases the mRNA level of sirtuin 1 in PC-3 cells. Nicotinamide treatment significantly suppresses the expression of SIRT1 even in PC-3 cells transfected with adeno-associated virus-NNMT)
Expression: up-regulated (the expression level of NNMT is elevated in the peripheral blood and tissues of patients with prostate cancer)
Source tissue: blood; PC-3 cell; prostate cancer cell line
Application: medicine (the expression level of NNMT is elevated in the peripheral blood and tissues of patients with prostate cancer. The overexpression of NNMT enhances PC-3 cell viability, invasion and migration capacity. The overexpression of NNMT significantly increases the mRNA level of sirtuin 1 in PC-3 cells. Nicotinamide treatment significantly suppresses the expression of SIRT1 even in PC-3 cells transfected with adeno-associated virus-NNMT)

Hah, Y.; Cho, H.; Jo, S.; Park, Y.; Yoon, T.; Heo, E. Nicotinamide N-methyltransferase induces the proliferation and invasion of squamous cell carcinoma cells (2019), Oncol. Rep., 42, 1805-1814 .
Organisms: Homo sapiens
Protein: NNMT (P40261)
Function: physiological function (shRNA-mediated downregulation of NNMT expression levels inhibits the proliferation and density?-ependent growth of SCC-12 cells. The migration and invasion ofSCC cells are markedly decreased in NNMT-nockdown cells. High NNMT expression levels are accompanied by high expression levels of EMT-ssociated genes, and NNMT knockdown effectively suppresses the expression of matrix metalloproteinase 9, osteopontin, versican core protein and zinc finger protein SNAI2 in SCC-12 cells)
Expression: up-regulated (expression is upregulated in the cutaneous squamous cell carcinoma SCC-12 cell line)
Source tissue: UM-SCC-12 cell
Names used: NNMT

Xie, X.; Liu, H.; Wang, Y.; Zhou, Y.; Yu, H.; Li, G.; Ruan, Z.; Li, F.; Wang, X.; Zhang, J. Nicotinamide N-methyltransferase enhances resistance to 5-fluorouracil in colorectal cancer cells through inhibition of the ASK1-p38 MAPK pathway (2016), Oncotarget, 7, 45837-45848 .
Organisms: Homo sapiens
Protein: NNMT (P40261)
Function: physiological function (down-regulation of NNMT in colorectal cancer HT-29 cells diminishes 5-fluorouracil resistance, while overexpression of NNMT in SW-480 cells enhances it. NNMT reduces reactive oxygen species production induced by 5-fluorouracil by increasing 1-methylnicotinamide in colorectal cancer cells. The reduction in ROS leads to inactivation of the ASK1-p38 mitogen-activated protein kinase pathway, which reduces 5-fluorouracil-induced apoptosis. In nude mice implanted with colorectal cancer xenografts, NNMT attenuates 5-fluorouracil-induced inhibition of colorectal cancer tumor growth)
Source tissue: HT-29 cell; SW-480 cell
Application: medicine (down-regulation of NNMT in colorectal cancer HT-29 cells diminishes 5-fluorouracil resistance, while overexpression of NNMT in SW-480 cells enhances it)

van Haren, M.J.; Taig, R.; Kuppens, J.; Sastre Torano, J.; Moret, E.E.; Parsons, R.B.; Sartini, D.; Emanuelli, M.; Martin, N.I. Inhibitors of nicotinamide N-methyltransferase designed to mimic the methylation reaction transition state (2017), Org. Biomol. Chem., 15, 6656-6667 .
Organisms: Homo sapiens
Protein: NNMT (P40261)
Inhibitors (-): 3-(6-amino-6-oxohexyl)benzamide (inhibitor mimics the transition state of the methylation reaction); 4-methyl-N'-methylnicotinamide; 5'-[[(3S)-3-amino-3-carboxypropyl][(3-carbamoylphenyl)methyl]amino]-5'-deoxyadenosine (inhibitor mimics the transition state of the methylation reaction); 7-(3-carbamoylphenyl)hept-6-ynoic acid (inhibitor mimics the transition state of the methylation reaction); N'-methyl-nicotinamide; norharmane; S-adenosyl-L-homocysteine; sinefungin
IC50: 0.017 mM for sinefungin (pH 8.6, 37°C); 0.025 mM for N'-methyl-nicotinamide (pH 8.6, 37°C); 0.029 mM for 5'-[[(3S)-3-amino-3-carboxypropyl][(3-carbamoylphenyl)methyl]amino]-5'-deoxyadenosine (pH 8.6, 37°C); 0.031 mM for 3-(6-amino-6-oxohexyl)benzamide (pH 8.6, 37°C); 0.058 mM for 7-(3-carbamoylphenyl)hept-6-ynoic acid (pH 8.6, 37°C); 0.075 mM for S-adenosyl-L-homocysteine (pH 8.6, 37°C); 0.099 mM for 4-methyl-N'-methylnicotinamide (pH 8.6, 37°C); 0.115 mM for norharmane (pH 8.6, 37°C)

Schmeisser, K.; Parker, J. Nicotinamide-N-methyltransferase controls behavior, neurodegeneration and lifespan by regulating neuronal autophagy (2018), PLoS Genet., 14, e1007561 .
Organisms: Caenorhabditis elegans
Protein: anmt-1 (P34254)
Function: physiological function (ortholog ANMT-1 competes with the methyltransferase LCMT-1 for methyl groups from S-adenosyl methionine. Thereby, it regulates the catalytic capacities of LCMT-1, targeting NPRL-2, a regulator of autophagy. During aging, high neuronal ANMT-1 activity induce autophagy via NPRL-2. In younger animals, ANMT-1 activity disturbs neuronal homeostasis and dopamine signaling, causing abnormal behavior)
Names used: ANMT-1; B0303.2

van Haren, M.J.; Sastre Torano, J.; Sartini, D.; Emanuelli, M.; Parsons, R.B.; Martin, N.I. A rapid and efficient assay for the characterization of substrates and inhibitors of nicotinamide N-methyltransferase (2016), Biochemistry, 55, 5307-5315 .
Organisms: Homo sapiens
Protein: NNMT (P40261)
Substrates and products: S-adenosyl-L-methionine + 2-methoxypyridine -> S-adenosyl-L-homocysteine + 1-methyl-2-methoxypyridinium; S-adenosyl-L-methionine + 2-methylpyridine -> S-adenosyl-L-homocysteine + 1,2-dimethylpyridinium; S-adenosyl-L-methionine + 3-acetylpyridine -> S-adenosyl-L-homocysteine + N-methyl-3-acetylpyridinium; S-adenosyl-L-methionine + 4-methylnicotinamide -> S-adenosyl-L-homocysteine + 1,4-dimethylnicotinamide; S-adenosyl-L-methionine + isoquinoline -> S-adenosyl-L-homocysteine + N-methylisoquinoline; S-adenosyl-L-methionine + nicotinamide -> S-adenosyl-L-homocysteine + 1-methylnicotinamide; S-adenosyl-L-methionine + nicotinimidamide -> S-adenosyl-L-homocysteine + N-methylnicotinimidamide; S-adenosyl-L-methionine + quinoline -> S-adenosyl-L-homocysteine + N-methylquinoline; S-adenosyl-L-methionine + quinoline 3-carboxamide -> S-adenosyl-L-homocysteine + N-methylquinoline 3-carboxamide; S-adenosyl-L-methionine + tetrahydroisoquinoline -> S-adenosyl-L-homocysteine + N-methyltetrahydroisoquinoline; S-adenosyl-L-methionine + thionicotinamide -> S-adenosyl-L-homocysteine + 1-methylthionicotinamide
Inhibitors (-): S-adenosyl-L-homocysteine; sinefungin
IC50: 0.0039 mM for sinefungin (pH 8.6, 37°C); 0.026 mM for S-adenosyl-L-homocysteine (pH 8.6, 37°C)
KM: 0.0085 mM for S-adenosyl-L-methionine (pH 8.6, 37°C); 0.087 mM for Isoquinoline (pH 8.6, 37°C); 0.111 mM for Thionicotinamide (pH 8.6, 37°C); 0.199 mM for nicotinamide (pH 8.6, 37°C); 0.335 mM for 4-methylnicotinamide (pH 8.6, 37°C); 0.364 mM for quinoline 3-carboxamide (pH 8.6, 37°C); 0.548 mM for 2-methoxypyridine (pH 8.6, 37°C); 0.609 mM for Quinoline (pH 8.6, 37°C); 0.613 mM for tetrahydroisoquinoline (pH 8.6, 37°C); 0.727 mM for 3-acetylpyridine (pH 8.6, 37°C); 1.326 mM for nicotinimidamide (pH 8.6, 37°C); 2.029 mM for 2-methylpyridine (pH 8.6, 37°C)
kcat: 0.002 s-1 for 2-methoxypyridine (pH 8.6, 37°C); 0.007 s-1 for quinoline 3-carboxamide (pH 8.6, 37°C); 0.01 s-1 for 2-methylpyridine (pH 8.6, 37°C); 0.014 s-1 for 3-acetylpyridine (pH 8.6, 37°C); 0.014 s-1 for nicotinimidamide (pH 8.6, 37°C); 0.017 s-1 for Isoquinoline (pH 8.6, 37°C); 0.033 s-1 for Thionicotinamide (pH 8.6, 37°C); 0.045 s-1 for tetrahydroisoquinoline (pH 8.6, 37°C); 0.046 s-1 for Quinoline (pH 8.6, 37°C); 0.091 s-1 for 4-methylnicotinamide (pH 8.6, 37°C); 0.102 s-1 for nicotinamide (pH 8.6, 37°C)
kcat/KM: 273 mM-1 s-1 for 4-methylnicotinamide (pH 8.6, 37°C); 0.005 mM-1 s-1 for 2-methylpyridine (pH 8.6, 37°C); 0.005 mM-1 s-1 for 2-methoxypyridine (pH 8.6, 37°C); 0.01 mM-1 s-1 for nicotinimidamide (pH 8.6, 37°C); 0.02 mM-1 s-1 for 3-acetylpyridine (pH 8.6, 37°C); 0.02 mM-1 s-1 for quinoline 3-carboxamide (pH 8.6, 37°C); 0.074 mM-1 s-1 for tetrahydroisoquinoline (pH 8.6, 37°C); 0.076 mM-1 s-1 for Quinoline (pH 8.6, 37°C); 0.197 mM-1 s-1 for Isoquinoline (pH 8.6, 37°C); 0.3 mM-1 s-1 for Thionicotinamide (pH 8.6, 37°C); 0.51 mM-1 s-1 for nicotinamide (pH 8.6, 37°C)
Application: analysis (development of a NNMT activity assay using ultra-high-performance hydrophilic interaction chromatography. It allows for rapid separation of the reaction products, coupled with quadrupole time-of-flight mass spectrometric detection for enhanced sensitivity and enabling high-throughput sample analysis)